Regulon: CopR regulon
Species: Lactobacillus brevis ATCC 367
Database: RegPrecise 3
Biological process: Copper homeostasis
Effector: Copper ion, (Cu2+)
Regulator family: CopY
Regulator locus tag: LVIS_0270
Regulog: CopR - Lactobacillaceae
Regulator type: Transcription factor
Regulation mode: repressor
Size: 4 genes in 2 operons
Method: comparative genomics reconstruction; positions are relative to the first gene's start codon

Regulated operons:
Operon copA2-copA
  Sites: TCGTTGACAGATGTAAACGA at -184 (score 5.1); AGGATTACATTTGTAAACAA at -139 (score 5.7)
  copA2 (LVIS_0274): Copper-exporting ATPase (EC 3.6.3.4)
  copA (LVIS_0273): Copper-translocating P-type ATPase (EC 3.6.3.4)
Operon copR-copB
  Sites: ATGACTACAGATGTAGACTC at -68 (score 5.4); AAGATTACATTTGTAGTCTA at -35 (score 6)
  copR (LVIS_0270): Copper transport transcriptional regulator CopR, CopY family
  copB (LVIS_0269): Copper-translocating P-type ATPase (EC 3.6.3.4)
